EGFR-ERBB2 complex
Homo sapiens, CORUM

Human embryonic kidney-293 cells transfected with somatostatin (SST) receptor 5 (SSTR5) exhibit inhibition of EGFR phosphorylation and modulate MAPK and phosphatidylinositol-3-protein kinase/AKT cell survival signaling. Furthermore, suppression of EGFR by using small interference RNA and an antagonist (AG1478) potentiates the SST effect via activation of SSTR5 on signaling molecules. In wild-type human embryonic kidney-293 cells, EGFR/ErbB2 exists as constitutive heterodimers. The presence of SSTR5 leads to the dissociation of the heteromeric complex of EGFR/ErbB2 and display preferential heterodimerization between SSTR5 and EGFR in an agonist-dependent manner. These findings highlight a mechanism and potential role of SSTR5 to attenuate the EGFR-mediated signaling pathways involved in tumorigenesis (PMID: 21190959).

Functions: epidermal growth factor receptor signaling pathway
Cell line: HEK-293 cells
Purification: coimmunoprecipitation; fluorescent resonance energy transfer
Reference: PMID 21190959

Subunits (2):
- EGFR (epidermal growth factor receptor): Epidermal growth factor receptor
- ERBB2 (erb-b2 receptor tyrosine kinase 2): Receptor tyrosine-protein kinase erbB-2
